Peptidoglycan biosynthesis in Deinococcus radiodurans (strain ATCC 13939 / DSM 20539 / JCM 16871 / CCUG 27074 / LMG 4051 / NBRC 15346 / NCIMB 9279 / VKM B-1422 / R1)

Class: Cell wall biogenesis

Member: D-alanine--D-alanine ligase, gene ddl (DR_0362), UniProt Q9RXF1, EC 6.3.2.4
  2 D-alanine + ATP = D-alanyl-D-alanine + ADP + phosphate + H(+) [RHEA:11224]
  Cofactors: Mg(2+), Mn(2+)
  Location: Cytoplasm
  Function: Cell wall formation.
  Evidence for the pathway: by sequence model
Member: Phospho-N-acetylmuramoyl-pentapeptide-transferase, gene mraY (DR_1835), UniProt Q9RTD0, EC 2.7.8.13
  UDP-N-acetyl-alpha-D-muramoyl-L-alanyl-gamma-D-glutamyl-meso-2,6-diaminopimeloyl-D-alanyl-D-alanine + di-trans,octa-cis-undecaprenyl phosphate = di-trans,octa-cis-undecaprenyl diphospho-N-acetyl-alpha-D-muramoyl-L-alanyl-D-glutamyl-meso-2,6-diaminopimeloyl-D-alanyl-D-alanine + UMP [RHEA:28386]
  Cofactors: Mg(2+)
  Location: Cell membrane; Multi-pass membrane protein
  Function: Catalyzes the initial step of the lipid cycle reactions in the biosynthesis of the cell wall peptidoglycan: transfers peptidoglycan precursor phospho-MurNAc-pentapeptide from UDP-MurNAc-pentapeptide onto the lipid carrier undecaprenyl phosphate, yielding undecaprenyl-pyrophosphoryl-MurNAc-pentapeptide, known as lipid I.
  Evidence for the pathway: by sequence model
Member: UDP-N-acetylglucosamine 1-carboxyvinyltransferase, gene murA (DR_1123), UniProt Q9RVA6, EC 2.5.1.7
  phosphoenolpyruvate + UDP-N-acetyl-alpha-D-glucosamine = UDP-N-acetyl-3-O-(1-carboxyvinyl)-alpha-D-glucosamine + phosphate [RHEA:18681]
  Location: Cytoplasm
  Evidence for the pathway: by sequence model
Member: UDP-N-acetylenolpyruvoylglucosamine reductase, gene murB (DR_0628), UniProt Q9RWN8, EC 1.3.1.98
  UDP-N-acetyl-alpha-D-muramate + NADP(+) = UDP-N-acetyl-3-O-(1-carboxyvinyl)-alpha-D-glucosamine + NADPH + H(+) [RHEA:12248]
  Cofactors: FAD
  Location: Cytoplasm
  Function: Cell wall formation.
  Evidence for the pathway: by sequence model
Member: UDP-N-acetylmuramate--L-alanine ligase, gene murC (DR_0627), UniProt Q9RWN9, EC 6.3.2.8
  UDP-N-acetyl-alpha-D-muramate + L-alanine + ATP = UDP-N-acetyl-alpha-D-muramoyl-L-alanine + ADP + phosphate + H(+) [RHEA:23372]
  Location: Cytoplasm
  Evidence for the pathway: by sequence model
Member: UDP-N-acetylmuramoylalanine--D-glutamate ligase, gene murD (DR_2496), UniProt Q9RRJ4, EC 6.3.2.9
  UDP-N-acetyl-alpha-D-muramoyl-L-alanine + D-glutamate + ATP = UDP-N-acetyl-alpha-D-muramoyl-L-alanyl-D-glutamate + ADP + phosphate + H(+) [RHEA:16429]
  Location: Cytoplasm
  Evidence for the pathway: by sequence model
Member: UDP-N-acetylmuramyl-tripeptide synthetase, gene murE (DR_0297), UniProt Q9RXL3, EC 6.3.2.-
  Location: Cytoplasm
  Function: Catalyzes the addition of an amino acid to the nucleotide precursor UDP-N-acetylmuramoyl-L-alanyl-D-glutamate (UMAG) in the biosynthesis of bacterial cell-wall peptidoglycan.
  Evidence for the pathway: by sequence model
Member: UDP-N-acetylglucosamine--N-acetylmuramyl-(pentapeptide) pyrophosphoryl-undecaprenol N-acetylglucosamine transferase, gene murG (DR_0626), UniProt Q9RWP0, EC 2.4.1.227
  di-trans,octa-cis-undecaprenyl diphospho-N-acetyl-alpha-D-muramoyl-L-alanyl-D-glutamyl-meso-2,6-diaminopimeloyl-D-alanyl-D-alanine + UDP-N-acetyl-alpha-D-glucosamine = di-trans,octa-cis-undecaprenyl diphospho-[N-acetyl-alpha-D-glucosaminyl-(1->4)]-N-acetyl-alpha-D-muramoyl-L-alanyl-D-glutamyl-meso-2,6-diaminopimeloyl-D-alanyl-D-alanine + UDP + H(+) [RHEA:31227]
  Location: Cell membrane; Peripheral membrane protein; Cytoplasmic side
  Evidence for the pathway: by sequence model
Member: Glutamate racemase, gene murI (DR_1586), UniProt Q9RU10, EC 5.1.1.3
  L-glutamate = D-glutamate [RHEA:12813]
  Function: Provides the (R)-glutamate required for cell wall biosynthesis.
  Evidence for the pathway: by sequence model
Member: Peptidoglycan editing factor PgeF, gene pgeF (DR_1966), UniProt Q9RT03, EC 3.5.-.-
  Cofactors: Cu(2+), Zn(2+)
  Location: Cytoplasm
  Function: Proofreading amidase that contributes to the maintenance of cell wall composition and integrity (By similarity). It prevents the mis-incorporation of both L-serine and glycine containing precursors into the peptidoglycan (PG) sacculi (By similarity). Acts by hydrolyzing UDP-N-acetylmuramoyl-L-serine (UDP-MurNAc-L-Ser) to release L-serine and UDP-N-acetylmuramoyl-glycine (UDP-MurNAc-Gly) to release glycine, thereby preventing the mis-incorporation of these amino acids into the PG and ensuring that only the correct PG precursor, UDP-MurNAc-L-Ala, is incorporated (By similarity).
  Evidence for the pathway: by similarity
